ModelSEED biochemistry: compounds

avenanthramide B (cpd39309): formula C17H14NO6, charge -1; SMILES COc1cc(/C=C/C(=O)Nc2ccc(O)cc2C(=O)[O-])ccc1O; InChIKey JXFZHMCSCYADIX-XVNBXDOJSA-M; synonyms 5-hydroxy-2-[(2E)-3-(4-hydroxy-3-methoxyphenyl)prop-2-enamido]benzoate; 5-hydroxy-2-{[(2E)-3-(4-hydroxy-3-methoxyphenyl)prop-2-enoyl]amino}benzoate; N-[4'-hydroxy-3'-methoxy-(E)-cinnamoyl]-5-hydroxyanthranilate; N-feruloyl-5-hydroxyanthranilate; ChEBI 167465; reaction: S-Adenosyl-L-methionine + avenanthramide C <=> S-Adenosyl-homocysteine + H+ + avenanthramide B (rxn56197)
miltiradien-20-al (cpd39316): formula C20H30O, charge 0; SMILES CC(C)C1=CCC2=C(CC[C@H]3C(C)(C)CCC[C@]23C=O)C1; InChIKey DXZVYKQSBOZWKK-ICSRJNTNSA-N; synonyms abieta-8,12-dien-20-al; ChEBI 167488; reaction: 2 O2 + miltiradiene + 2 reduced [NADPH--hemoprotein reductase] <=> 3 H2O + 2 H+ + miltiradien-20-al + 2 oxidized [NADPH--hemoprotein reductase] (rxn56170)
N-methyl-L-dopa (cpd39317): formula C10H13NO4, charge 0; SMILES C[NH2+][C@@H](Cc1ccc(O)c(O)c1)C(=O)[O-]; InChIKey QZIWDCLHLOADPK-ZETCQYMHSA-N; synonyms (2S)-3-(3,4-dihydroxyphenyl)-2-(methylazaniumyl)propanoate; ChEBI 167490; reaction: O2 + N-methyl-L-dopa => H2O2 + H+ + (3S)-7,8-dihydroxy-1,2,3,4-tetrahydroisoquinoline-3-carboxylate (rxn56167)
N-methyl-D-dopa (cpd39318): formula C10H13NO4, charge 0; SMILES C[NH2+][C@H](Cc1ccc(O)c(O)c1)C(=O)[O-]; InChIKey QZIWDCLHLOADPK-SSDOTTSWSA-N; ChEBI 167491; reaction: O2 + N-methyl-D-dopa => H2O2 + H+ + (3R)-7,8-dihydroxy-1,2,3,4-tetrahydroisoquinoline-3-carboxylate (rxn56168)
(3S)-7,8-dihydroxy-1,2,3,4-tetrahydroisoquinoline-3-carboxylate (cpd39319): formula C10H11NO4, charge 0; SMILES O=C([O-])[C@@H]1Cc2ccc(O)c(O)c2C[NH2+]1; InChIKey HFMTZGXVYGDMEC-ZETCQYMHSA-N; ChEBI 167492; reaction: O2 + N-methyl-L-dopa => H2O2 + H+ + (3S)-7,8-dihydroxy-1,2,3,4-tetrahydroisoquinoline-3-carboxylate (rxn56167)
(3R)-7,8-dihydroxy-1,2,3,4-tetrahydroisoquinoline-3-carboxylate (cpd39320): formula C10H11NO4, charge 0; SMILES O=C([O-])[C@H]1Cc2ccc(O)c(O)c2C[NH2+]1; InChIKey HFMTZGXVYGDMEC-SSDOTTSWSA-N; ChEBI 167493; reaction: O2 + N-methyl-D-dopa => H2O2 + H+ + (3R)-7,8-dihydroxy-1,2,3,4-tetrahydroisoquinoline-3-carboxylate (rxn56168)
asperterpenoid B (cpd39324): formula C25H34O4, charge -2; SMILES CC(C)[C@H]1CC[C@@]2(C)CC[C@]3(C(=O)[O-])CC4=C(C(=O)[O-])CC[C@H]4[C@]4(C)C[C@@H]4[C@H]3[C@H]12; InChIKey VHYIXEUPLWPJOV-JZHZUCQKSA-L; ChEBI 167513; reaction: 2 O2 + asperterpenoid A + 2 reduced [NADPH--hemoprotein reductase] <=> 3 H2O + 3 H+ + asperterpenoid B + 2 oxidized [NADPH--hemoprotein reductase] (rxn56180)
asperterpenoid C (cpd39325): formula C25H37O4, charge -1; SMILES CC(C)[C@H]1C[C@@H](O)[C@@]2(C)CC[C@]3(CO)CC4=C(C(=O)[O-])CC[C@H]4[C@]4(C)C[C@@H]4[C@H]3[C@H]12; InChIKey HOJAIZSMUNKBJQ-SXFKLJQYSA-M; ChEBI 167514; reaction: O2 + asperterpenoid A + reduced [NADPH--hemoprotein reductase] <=> H2O + H+ + asperterpenoid C + oxidized [NADPH--hemoprotein reductase] (rxn56181)
quiannulatate (cpd39327): formula C25H37O2, charge -1; SMILES CC1=C2C[C@]3(C(=O)[O-])CC[C@@H](C(C)C)[C@H]3C[C@@H]2[C@@]23CC[C@@H](C)[C@@H]2CC[C@@]13C; InChIKey XXBPHKHKRDOYCF-JSCOTLTNSA-M; ChEBI 167519; reaction: 3 O2 + quiannulatene + 3 reduced [NADPH--hemoprotein reductase] <=> 4 H2O + 4 H+ + quiannulatate + 3 oxidized [NADPH--hemoprotein reductase] (rxn56186)
mannosyl-alpha-1->6-inositol phospho-N-tetracosanoylsphinganine (cpd39328): formula C54H105NO16P, charge -1; SMILES CCCCCCCCCCCCCCCCCCCCCCCC(=O)N[C@@H](COP(=O)([O-])O[C@@H]1[C@H](O)[C@H](O)[C@@H](O)[C@H](O)[C@H]1O[C@H]1O[C@H](CO)[C@@H](O)[C@H](O)[C@@H]1O)[C@H](O)CCCCCCCCCCCCCCC; InChIKey GZIVPMFXRVKOKZ-AZNKRKKUSA-M; synonyms MIPC 18:0;3OH/24:0(1-); MIPC(d18:0/24:0)(1-); Mannosylinositol-1-phospho-N-(tetracosanoyl)-sphinganine(1-); N-(tetracosanoyl)-sphinganine-1-phospho-[(D-mannopyranosyl-alpha-1-6)-1D-myo-inositol](1-); ChEBI 167525; reaction: GDP-mannose + IPC-1 (C24) <=> GDP + H+ + mannosyl-alpha-1->6-inositol phospho-N-tetracosanoylsphinganine (rxn50246)
8-hydroxydodecanoate (cpd39329): formula C12H23O3, charge -1; SMILES CCCCC(O)CCCCCCC(=O)[O-]; InChIKey PPHSOXADSWJILD-UHFFFAOYSA-M; ChEBI 167541; reaction: O2 + ddca + reduced [NADPH--hemoprotein reductase] <=> H2O + H+ + 8-hydroxydodecanoate + oxidized [NADPH--hemoprotein reductase] (rxn56191)
10-hydroxydodecanoate (cpd39330): formula C12H23O3, charge -1; SMILES CCC(O)CCCCCCCCC(=O)[O-]; InChIKey GBMPJGRZJKHERD-UHFFFAOYSA-M; ChEBI 167542; reaction: O2 + ddca + reduced [NADPH--hemoprotein reductase] <=> H2O + H+ + 10-hydroxydodecanoate + oxidized [NADPH--hemoprotein reductase] (rxn56192)
9-hydroxydodecanoate (cpd39331): formula C12H23O3, charge -1; SMILES CCCC(O)CCCCCCCC(=O)[O-]; InChIKey XKNUGGWMUJBFJT-UHFFFAOYSA-M; ChEBI 167543; reaction: O2 + ddca + reduced [NADPH--hemoprotein reductase] <=> H2O + H+ + 9-hydroxydodecanoate + oxidized [NADPH--hemoprotein reductase] (rxn56187)
9-hydroxytetradecanoate (cpd39332): formula C14H27O3, charge -1; SMILES CCCCCC(O)CCCCCCCC(=O)[O-]; InChIKey KRUIJHPTWXBHHE-UHFFFAOYSA-M; ChEBI 167544; reaction: O2 + Myristic acid + reduced [NADPH--hemoprotein reductase] <=> H2O + H+ + 9-hydroxytetradecanoate + oxidized [NADPH--hemoprotein reductase] (rxn56198)
10-hydroxytetradecanoate (cpd39333): formula C14H27O3, charge -1; SMILES CCCCC(O)CCCCCCCCC(=O)[O-]; InChIKey WWQJYRLZAYKMGV-UHFFFAOYSA-M; ChEBI 167545; reaction: O2 + Myristic acid + reduced [NADPH--hemoprotein reductase] <=> H2O + H+ + 10-hydroxytetradecanoate + oxidized [NADPH--hemoprotein reductase] (rxn56189)
12-hydroxytetradecanoate (cpd39334): formula C14H27O3, charge -1; SMILES CCC(O)CCCCCCCCCCC(=O)[O-]; InChIKey CNFJMOLKOFPBNF-UHFFFAOYSA-M; ChEBI 167546; reaction: O2 + Myristic acid + reduced [NADPH--hemoprotein reductase] <=> H2O + H+ + 12-hydroxytetradecanoate + oxidized [NADPH--hemoprotein reductase] (rxn56188)
11-hydroxytetradecanoate (cpd39335): formula C14H27O3, charge -1; SMILES CCCC(O)CCCCCCCCCC(=O)[O-]; InChIKey DMCZWEUMVOFXBT-UHFFFAOYSA-M; ChEBI 167547; reaction: O2 + Myristic acid + reduced [NADPH--hemoprotein reductase] <=> H2O + H+ + 11-hydroxytetradecanoate + oxidized [NADPH--hemoprotein reductase] (rxn56190)
ophiobolin C (cpd39336): formula C25H38O3, charge 0; SMILES CC(C)=CCC[C@H](C)[C@H]1CC[C@]2(C)C[C@H]3[C@H](C(=O)C[C@@]3(C)O)/C(C=O)=C\C[C@@H]12; InChIKey PLWMYIADTRHIMY-BNFAVABNSA-N; synonyms (1R,3S,4R,7S,8E,11S,12R)-4-hydroxy-1,4-dimethyl-12-[(2S)-6-methylhept-5-en-2-yl]-6-oxotricyclo[9.3.0.0(3,7)]tetradec-8-ene-8-carbaldehyde; (7E)-3-hydroxy-5-oxoophiobola-7,19-dien-25-al; 3-hydroxy-5-oxo-ophiobola-7,19-dien-25-al; ChEBI 167548; reaction: 4 O2 + Ophiobolene + 4 reduced [NADPH--hemoprotein reductase] <=> 6 H2O + 4 H+ + ophiobolin C + 4 oxidized [NADPH--hemoprotein reductase] (rxn56193)
soppiline C (cpd39338): formula C24H31O4, charge -1; SMILES C/C=C(/CCCCCCC\C=C/C=C/C=C\Cc1cc(O)cc(O)c1)C(=O)[O-]; InChIKey KNXPXXWZSYPYFN-VQJZLJOXSA-M; synonyms (2Z,10Z,12E,14Z)-16-(3,5-dihydroxyphenyl)-2-ethylidenehexadeca-10,12,14-trienoate; soppiline C anion; ChEBI 167551; reaction: 3 O2 + soppiline B + 3 reduced [NADPH--hemoprotein reductase] <=> 4 H2O + 4 H+ + soppiline C + 3 oxidized [NADPH--hemoprotein reductase] (rxn56205)
soppiline A (cpd39339): formula C21H33O3, charge -1; SMILES C/C=C(\C)CCCCCCC\C=C/C=C/C=C\C[C@@H](O)CC(=O)[O-]; InChIKey FPUNLEAKMBDJNH-ZVJVAIEISA-M; synonyms (3R,5Z,7E,9Z,18E)-3-hydroxy-18-methylicosa-5,7,9,18-tetraenoate; soppiline A anion; ChEBI 167558; reaction: 13 NADPH + S-Adenosyl-L-methionine + Acetyl-CoA + 20 H+ + 9 Malonyl-CoA => 7 H2O + 13 NADP + 10 CoA + 9 CO2 + S-Adenosyl-homocysteine + soppiline A (rxn56196)
5'-(N(7)-methyl 5'-triphosphoguanosine)-(2'-O-methyl-ribonucleoside) residue (cpd39343): formula C17H24N5O17P3R2, charge -2; SMILES *O[C@H]1[C@@H](OC)[C@H](*)O[C@@H]1COP(=O)([O-])OP(=O)([O-])OP(=O)([O-])OC[C@H]1O[C@@H](n2c[n+](C)c3c(=O)[nH]c(N)nc32)[C@H](O)[C@@H]1O; ChEBI 167609
5'-(N(7)-methyl 5'-triphosphoguanosine)-(2'-O-methyl-ribonucleoside)-(ribonucleotide) residue (cpd39344): formula C22H31N5O23P4R3, charge -3; SMILES *O[C@H]1[C@@H](O)[C@H](*)O[C@@H]1COP(=O)([O-])O[C@H]1[C@@H](OC)[C@H](*)O[C@@H]1COP(=O)([O-])OP(=O)([O-])OP(=O)([O-])OC[C@H]1O[C@@H](n2c[n+](C)c3c(=O)[nH]c(N)nc32)[C@H](O)[C@@H]1O; ChEBI 167612
5'-(N(7)-methyl 5'-triphosphoguanosine)-(2'-O-methyl-ribonucleoside)-(2'-O-methyl-ribonucleotide) residue (cpd39345): formula C23H33N5O23P4R3, charge -3; SMILES *O[C@H]1[C@@H](OC)[C@H](*)O[C@@H]1COP(=O)([O-])O[C@H]1[C@@H](OC)[C@H](*)O[C@@H]1COP(=O)([O-])OP(=O)([O-])OP(=O)([O-])OC[C@H]1O[C@@H](n2c[n+](C)c3c(=O)[nH]c(N)nc32)[C@H](O)[C@@H]1O; ChEBI 167614
a 5'-diphospho-ribonucleoside residue (cpd39346): formula C5H8O10P2R2, charge -2; SMILES *O[C@H]1[C@@H](O)[C@H](*)O[C@@H]1COP(=O)([O-])OP(=O)([O-])O; ChEBI 167616
a 5'-(5'-triphosphoguanosine)-ribonucleoside residue (cpd39347): formula C15H19N5O17P3R2, charge -3; SMILES *O[C@H]1[C@@H](O)[C@H](*)O[C@@H]1COP(=O)([O-])OP(=O)([O-])OP(=O)([O-])OC[C@H]1O[C@@H](n2cnc3c(=O)[nH]c(N)nc32)[C@H](O)[C@@H]1O; ChEBI 167617
5'-end triphospho-ribonucleoside residue (cpd39348): formula C5H8O13P3R2, charge -3; SMILES *O[C@H]1[C@@H](O)[C@H](*)O[C@@H]1COP(=O)([O-])OP(=O)([O-])OP(=O)([O-])O; ChEBI 167618
a 5'-end (N(2),N(2),N(7)-trimethyl 5'-triphosphoguanosine)-(ribonucleoside) residue (cpd39349): formula C18H26N5O17P3R2, charge -2; SMILES *O[C@H]1[C@@H](O)[C@H](*)O[C@@H]1COP(=O)([O-])OP(=O)([O-])OP(=O)([O-])OC[C@H]1O[C@@H](n2c[n+](C)c3c(=O)[nH]c(N(C)C)nc32)[C@H](O)[C@@H]1O; ChEBI 167623
(1R,8aS)-octahydroindolizin-1-ol (cpd39351): formula C8H16NO, charge 1; SMILES O[C@@H]1CC[NH+]2CCCC[C@@H]12; InChIKey IATZHJGSCGLJSL-JGVFFNPUSA-O; ChEBI 167675; reaction: 3 NADPH + 5 H+ + Malonyl-CoA + L-Pipecolate => 2 H2O + 3 NADP + CoA + CO2 + (1R,8aS)-octahydroindolizin-1-ol (rxn56246)
(1S,8aS)-octahydroindolizin-1-ol (cpd39352): formula C8H16NO, charge 1; SMILES O[C@H]1CC[NH+]2CCCC[C@@H]12; InChIKey IATZHJGSCGLJSL-YUMQZZPRSA-O; ChEBI 167676; reaction: 3 NADPH + 5 H+ + Malonyl-CoA + L-Pipecolate => 2 H2O + 3 NADP + CoA + CO2 + (1S,8aS)-octahydroindolizin-1-ol (rxn56247)
fumigatonoid A (cpd39357): formula C26H38O9, charge 0; SMILES COC(=O)[C@@H]1C(=O)[C@@](C)(O)[C@@]23OOC[C@]45CCC(=O)OC(C)(C)[C@@H]4CC[C@H](C)[C@]5(C[C@]2(C)[C@H]1C)O3; InChIKey FKVSHWDGJOLCOC-QLDZKYQNSA-N; ChEBI 167687; reaction: 2 O2 + 2-Oxoglutarate + asnovolin A => CO2 + Succinate + fumigatonoid A (rxn56238)
fumigatonoid B (cpd39358): formula C25H36O8, charge 0; SMILES C[C@H]1CC[C@H]2C(C)(C)OC(=O)CC[C@@]23COO[C@@]24O[C@@]13C[C@]2(C)[C@@H](C)[C@H]1C(=O)O[C@]4(C)[C@H]1O; InChIKey YEXJTWSPGCSJNA-WYVMSHAGSA-N; ChEBI 167688; reaction: fumigatonoid B <=> fumigatonoid C (rxn56239)
6'-bromomelleolide F (cpd39362): formula C23H29BrO6, charge 0; SMILES Cc1c(Br)c(O)cc(O)c1C(=O)O[C@@H]1C[C@]2(C)[C@H]3CC(C)(C)C[C@H]3C=C(CO)[C@]12O; InChIKey WVNDEZRWZBQWIL-PPUVGZBRSA-N; ChEBI 167714; reaction: O2 + H+ + HBr + FADH2 + melleolide F => 2 H2O + FAD + 6'-bromomelleolide F (rxn56253)
3-(3-hydroxyphenyl)pyruvate (cpd39369): formula C9H7O4, charge -1; SMILES O=C([O-])C(=O)Cc1cccc(O)c1; InChIKey PNYWALDMLUDDTA-UHFFFAOYSA-M; synonyms 3-(3-hydroxyphenyl)-2-oxopropanoate; m-hydroxyphenylpyruvate; ChEBI 167869; reaction: 2-Oxoglutarate + 3-Hydroxy-L-phenylalanine <=> L-Glutamate + 3-(3-hydroxyphenyl)pyruvate (rxn56254)
O13(4)-desmethyl pFDCC (cpd39373): formula C33H36N4O7, charge -2; SMILES C=CC1=C(C)C(CC2=N/C(=C3\c4[nH]c(CC5NC(=O)C(C)=C5CC)c(C)c4C(=O)[C@@H]3C(=O)[O-])[C@@H](CCC(=O)[O-])[C@@H]2C)NC1=O; InChIKey DKRDLZLOHMLLPQ-ZGOOIZNUSA-L; ChEBI 167889; reaction: H2O + primary fluorescent dioxobilin-type chlorophyll catabolite <=> H+ + Methanol + O13(4)-desmethyl pFDCC (rxn56256)
glycyl-L-glutamate residue (cpd39374): formula C7H10N2O4R2, charge 0; SMILES *[NH2+][C@@H](CCC(=O)NCC(=O)[O-])C(*)=O; ChEBI 167890